hsa-miR-371a-3p
Homo sapiens, miRTarBase

Content: experimentally tested microRNA to target interactions; genes are those of the organism named

Repressed targets with strong evidence (4):
- DKK1 (dickkopf Wnt signaling pathway inhibitor 1): Luciferase reporter assay, qRT-PCR, Western blot; PMID 22020335
- PLCB4 (phospholipase C beta 4): Luciferase reporter assay, Western blot (site TTTTGGCACTAACAT, TTTTGTAACTAACAT); PMID 27484502
- PRDX6 (peroxiredoxin 6): Luciferase reporter assay, Western blot (site TTTTGGCACTAACAT, TTTTGTAACTAACAT); PMID 27484502
- STX12 (syntaxin 12): Luciferase reporter assay, Western blot (site TTTGGGCACTATATT, TTTGGTAACTATATT); PMID 27484502

Weak evidence from HITS-CLIP, PMID 23824327 (3):
UEVLD ZC3H12B SPN

Weak evidence from In situ hybridization, Microarray, qRT-PCR, PMID 21059911 (1):
MYC

Weak evidence from PAR-CLIP, HITS-CLIP, PMID 21572407 (1):
OIP5

Weak evidence from PAR-CLIP, PMID 20371350 (1):
NSA2

Weak evidence from PAR-CLIP, PMID 21572407 (1):
SYNM

Weak evidence from PAR-CLIP, PMID 22012620 (4):
TPK1, SAR1B, SMC1A, AREL1

Weak evidence from PAR-CLIP, PMID 22100165 (5):
CHML COX15 EVX2 FLT1 ZNF75A

Weak evidence from PAR-CLIP, PMID 23446348 (1):
AFF1

Weak evidence from PAR-CLIP, PMID 23592263 (1):
PTGFRN

Weak evidence from PAR-CLIP, PMID 24398324 (1):
- CCDC9 (coiled-coil domain containing 9)

Weak evidence from PAR-CLIP, PMID 26701625 (4):
- ADD1 (adducin 1)
- ZNF726 (zinc finger protein 726)
- TRAF7 (TNF receptor associated factor 7)
- PIGO (phosphatidylinositol glycan anchor biosynthesis class O)

Weak evidence from PAR-CLIP, PMID 27292025 (5):
ADAM22, ESCO2, F2RL2, GABARAP, TMEM169
